kirenol
Homo sapiens, Comparative Toxicogenomics Database, MeSH C560087

Kirenol results in decreased activity of protein:
- CAT (PMID 33331091)

Interactions in context:
- kirenol results in increased expression of and results in decreased phosphorylation of AKT1 protein (PMID 33331091)

Effects on cell and tissue processes:
- kirenol results in increased apoptotic process, in Thyroid Gland, Cell Line, Tumor (PMID 33331091)
- kirenol results in decreased cellular metabolic process, in Thyroid Gland, Cell Line, Tumor (PMID 33331091)
- [kirenol affects mitotic cell cycle process] which results in increased G0 to G1 transition, in Thyroid Gland, Cell Line, Tumor (PMID 33331091)
- [kirenol affects mitotic cell cycle process] which results in decreased G2/M transition of mitotic cell cycle, in Thyroid Gland, Cell Line, Tumor (PMID 33331091)
- kirenol affects glutathione metabolic process, in Thyroid Gland, Cell Line, Tumor (PMID 33331091)
- [kirenol affects glutathione metabolic process] which results in decreased abundance of Glutathione, in Thyroid Gland, Cell Line, Tumor (PMID 33331091)
- kirenol affects lipid catabolic process, in Thyroid Gland, Cell Line, Tumor (PMID 33331091)
- [kirenol affects lipid catabolic process] which results in increased abundance of Thiobarbituric Acid Reactive Substances, in Thyroid Gland, Cell Line, Tumor (PMID 33331091)
- kirenol affects mitotic cell cycle process, in Thyroid Gland, Cell Line, Tumor (PMID 33331091)
- [kirenol affects mitotic cell cycle process] which results in decreased mitotic S phase, in Thyroid Gland, Cell Line, Tumor (PMID 33331091)
- [kirenol affects mitotic cell cycle process] which results in increased mitotic G1 phase, in Thyroid Gland, Cell Line, Tumor (PMID 33331091)
- kirenol affects reactive oxygen species metabolic process, in Thyroid Gland, Cell Line, Tumor, Intracellular Space (PMID 33331091)
- [kirenol affects reactive oxygen species metabolic process] which results in increased abundance of Reactive Oxygen Species, in Thyroid Gland, Cell Line, Tumor, Intracellular Space (PMID 33331091)
- kirenol affects regulation of mitochondrial membrane potential, in Thyroid Gland, Cell Line, Tumor, Mitochondria (PMID 33331091)
- kirenol results in decreased superoxide dismutase activity, in Thyroid Gland, Cell Line, Tumor (PMID 33331091)
